8 reactions in ModelSEED biochemistry, ordered through shared intermediates.

1. rxn03744 | R05444 | NADH + O2 + H+ + Ethylene => H2O + NAD + Ethylene oxide | EC 1.14.13.69
2. rxn47368 | unnamed reaction | 2-hydroxyethyl-CoM <=> CoM + Ethylene oxide
3. rxn42368 | unnamed reaction | NADP + Malonate + CoM <=> NADPH + CO2 + 2-carboxyethyl-CoM | EC 1.8.1.5
4. rxn40508 | unnamed reaction | 2-chloro-2-hydroxyethyl-CoM <=> CoM + Chloroethylene oxide | EC 4.4.1.23
5. rxn42420 | unnamed reaction | NADH + O2 + H+ + Chloroethylene => H2O + NAD + Chloroethylene oxide | EC 1.14.13.69
6. rxn42423 | unnamed reaction | 2-chloro-2-hydroxyethyl-CoM => H+ + Cl- + 2-oxoethyl-CoM
7. rxn43879 | unnamed reaction | H2O + NAD + 2-oxoethyl-CoM => NADH + 2 H+ + 2-carboxyethyl-CoM | dG'0 -8.9 +/- 0.4 kcal/mol (eQuilibrator)
8. rxn45269 | unnamed reaction | NAD + 2-hydroxyethyl-CoM <=> NADH + H+ + 2-oxoethyl-CoM | dG'0 6.9 +/- 0.3 kcal/mol (eQuilibrator)

The MetaCyc pathway above is ethene and chloroethene degradation.
Classes: Alkene Degradation; Carbohydrate Degradation; Degradation/Utilization/Assimilation